MNXR114613: reaction in the MetaNetX namespace

Reaction: (2R,5R,8S)-2,10,10-Trimethyltricyclo[6.3.0.01,5]undec-6-ene-6-carbaldehyde = 1-deoxypentalenate
Not balanced or not checked.

The same reaction in each source database:
- KEGG R11315: Pentalen-13-al <=> 1-Deoxypentalenate
